MNXR166281: glutamate--tRNA ligase

Reaction: tRNA(Glu) + ATP + L-glutamate = diphosphate + AMP + L-Glutamyl-tRNA(Glu)
Not balanced or not checked.
Compounds:
- tRNA(Glu) (MNXM1091273; rheaG:9663)
- ATP (MNXM3; chebi:30616), C10H12N5O13P3, charge -4, SMILES NC1=NC=NC2=C1N=CN2[C@@H]1O[C@H](COP(=O)([O-])OP(=O)([O-])OP(=O)([O-])[O-])[C@@H](O)[C@H]1O
- L-glutamate (MNXM741173; chebi:29985), C5H8NO4, charge -1, SMILES [NH3+][C@@H](CCC(=O)[O-])C(=O)[O-]
- diphosphate (MNXM11; chebi:33019), HO7P2, charge -3, SMILES [H]OP(=O)([O-])OP(=O)([O-])[O-]
- AMP (MNXM728294; chebi:456215), C10H12N5O7P, charge -2, SMILES NC1=NC=NC2=C1N=CN2[C@@H]1O[C@H](COP(=O)([O-])[O-])[C@@H](O)[C@H]1O
- L-Glutamyl-tRNA(Glu) (MNXM731032; biggM:glutrna), C15H19N6O6*, charge 0, SMILES [*]CC1OC(N2C=NC3=C2N=CN=C3N)C(OC(=O)C([NH3+])CCC(=O)[O-])C1O
EC numbers: 6.1.1.17 (glutamate--tRNA ligase)

The same reaction in each source database:
- Rhea 23540: tRNA(Glu) + L-glutamate + ATP = L-glutamyl-tRNA(Glu) + AMP + diphosphate
